nivalenol
Rattus norvegicus, Comparative Toxicogenomics Database, MeSH C038405

Nivalenol results in decreased expression of mRNA:
- Gh1 (PMID 26141394)

Interactions in context:
- nivalenol results in decreased expression of and results in decreased secretion of GH1 protein (PMID 26141394)
